MYCN (v-myc myelocytomatosis viral related oncogene, neuroblastoma derived (avian))
Signalling relations curated in SPIKE. Organism: Homo sapiens.

Member of: Myc (family)
Upstream: E2F2 activates (+) MYCN by transcription regulation. Generated from Curie catalysis cre1040 and reaction () [Calzone 2008, PMID 18319725]
Upstream: E2F1 activates (+) MYCN by transcription regulation. Generated from Curie catalysis cre966 and reaction () [Calzone 2008, PMID 18319725]
Upstream: E2F3 activates (+) MYCN by transcription regulation. Generated from Curie catalysis cre1075 and reaction (re1075) [Calzone 2008, PMID 18319725]
Upstream: MIR34A inhibits (-) MYCN [Wei 2008, PMID 18504438]
Downstream: MYCN activates (+) MCM6 by transcription regulation [Koppen 2007, PMID 17826980]
Downstream: MYCN activates (+) MCM4 by transcription regulation [Koppen 2007, PMID 17826980]
Downstream: MYCN activates (+) MCM5 by transcription regulation [Koppen 2007, PMID 17826980]
Downstream: MYCN activates (+) MCM2 by transcription regulation [Koppen 2007, PMID 17826980]
Downstream: MYCN activates (+) MCM3 by transcription regulation [Koppen 2007, PMID 17826980]
Downstream: MYCN activates (+) MCM7 by transcription regulation [Koppen 2007, PMID 17826980]
Downstream: MYCN activates (+) MCM8 by mrna stability [Koppen 2007, PMID 17826980]
Downstream: MYCN activates (+) TP53 by transcription regulation [Chen 2010, PMID 20145147]
Downstream: MYCN activates (+) MIR9-1 by transcription regulation [Ma 2010, PMID 20173740]
Interacts with: GSK3B (Y2H) [PMID 17145710]; CDKN2A [PMID 17289033]; MAX (Y2H) [PMID 2006410, 17145710]; FBXW7 (IP) [PMID 19111882, 20399964]; AURKA (IP) [PMID 19111882]; NMI (Y2H) [PMID 17145710]